CDC16 (cell division cycle 16 homolog (S. cerevisiae))
Signalling relations curated in SPIKE. Organism: Homo sapiens.

- Member of: APC/C (complex)
- Interacts with: CDC27 (Y2H) [PMID 17145710]; SMAD3 [PMID 11691834]; SMAD2 [PMID 11691834]; SKIL [PMID 11691834]